fadI, beta-ketoacyl-CoA thiolase, anaerobic, subunit (Escherichia coli K-12)
============================================================

Lipid-related gene in the LIPID MAPS Proteome Database (LMP007712). Gene ID 948823. UniProt P76503.

Synonyms: ECK2336; JW2339; yfcY
Summary: Also known as beta-oxidation complex II. [More information is available at EcoGene: EG14128]. During anaerobic beta-oxidation of fatty acids FadI, FadJ, and FadK serve functions parallel to those of FadA, FadB, and FadD in the aerobic pathway . [More information is available at EcoCyc: G7213].
Catalytic Activity: Acyl-CoA + acetyl-CoA = CoA + 3-oxoacyl-CoA.
Function: Catalyzes the final step of fatty acid oxidation in which acetyl-CoA is released and the CoA ester of a fatty acid two carbons shorter is formed. Strongly involved in the anaerobic degradation of long and medium-chain fatty acids in the presence of nitrate and weakly involved in the aerobic degradation of long- chain fatty acids. {ECO:0000269 PubMed:12270828, ECO:0000269 PubMed:12535077}.
Induction: Unlike the aerobic pathway, the anaerobic pathway is not strongly repressed by FadR regulatory protein.
Pathway: Lipid metabolism; fatty acid beta-oxidation.
Similarity: Belongs to the thiolase family. {ECO:0000305}.
Subcellular Location: Cytoplasm {ECO:0000250}.
Subunit: Heterotetramer of two alpha chains (FadJ) and two beta chains (FadI). {ECO:0000250}.
KEGG pathways: alpha-Linolenic acid metabolism; Benzoate degradation; beta-Oxidation; Biosynthesis of secondary metabolites; Fatty acid degradation; Fatty acid metabolism; Geraniol degradation; Metabolic pathways; Microbial metabolism in diverse environments; Valine, leucine and isoleucine degradation
BioCyc pathways: fatty acid beta-oxidation I
GO function: 3-hydroxyacyl-CoA dehydrogenase activity (IDA); acetyl-CoA C-acyltransferase activity (IDA); enoyl-CoA hydratase activity (IDA)
GO process: fatty acid beta-oxidation, unsaturated, even number (IMP)
GO component: cytoplasm (IDA)
Domains: Ac-CoA_C-AcTrfase_FadI; Thiolase; Thiolase, C-terminal; Thiolase, N-terminal; Thiolase, active site; Thiolase, acyl-enzyme intermediate active site; Thiolase, conserved site; Thiolase-like; Thiolase-like, subgroup